EC 1.3.8.2: 4,4'-diapophytoene desaturase (4,4'-diapolycopene-forming) (BRENDA) (part 1 of 2)
Synonyms: CrtN, CrtQa, dehydrosqualene desaturase
BRENDA pathways: C30 carotenoid biosynthesis
MetaCyc pathways: 4,4'-diapolycopenedioate biosynthesis; staphyloxanthin biosynthesis
KEGG pathways: Biosynthesis of secondary metabolites; Carotenoid biosynthesis

Takaichi, S.; Inoue, K.; Akaike, M.; Kobayashi, M.; Oh-oka, H.; Madigan, M.T. The major carotenoid in all known species of heliobacteria is the C30 carotenoid 4,4'-diaponeurosporene, not neurosporene (1997), Arch. Microbiol., 168, 277-281.
Organisms: Heliobacterium chlorum, Heliobacterium mobile, Heliomicrobium gestii, Heliomicrobium modesticaldum
Organism: Heliophilum fasciatum []

Raisig, A.; Sandmann, G. Functional properties of diapophytoene and related desaturases of C30 to C40 carotenoid biosynthetic pathways (2001), Biochim. Biophys. Acta, 1533, 164-170.
Organisms: Anabaena sp., Pantoea ananatis, Staphylococcus aureus
Protein: crtN (O07855) [Staphylococcus aureus]
Substrates and products: 15-cis-4,4'-diapophytoene + 3 FAD -> all-trans-4,4'-diapolycopene + 3 FADH2 [Staphylococcus aureus]; 15-cis-4,4'-diapophytoene + 4 FAD -> all-trans-4,4'-diapolycopene + 4 FADH2 [Pantoea ananatis, Anabaena sp.]; 15-cis-4,4'-diapophytoene + FAD -> all-trans-4,4'-diapophytofluene + FADH2 [Pantoea ananatis, Anabaena sp., Staphylococcus aureus]; all-trans-4,4'-diapo-zeta-carotene + FAD -> all-trans-4,4'-diaponeurosporene + FADH2 [Pantoea ananatis, Anabaena sp., Staphylococcus aureus]; all-trans-4,4'-diaponeurosporene + FAD -> all-trans-4,4'-diapolycopene + FADH2 [Pantoea ananatis, Anabaena sp.]; all-trans-4,4'-diapophytofluene + FAD -> all-trans-4,4'-diapo-zeta-carotene + FADH2 [Pantoea ananatis, Anabaena sp., Staphylococcus aureus]
Inhibitors (-): Diphenylamine [Staphylococcus aureus]
IC50: 0.02 mM for Diphenylamine (pH 6.6, 30°C) [Staphylococcus aureus]
KM: 0.039 mM for FAD (pH 6.6, 30°C) [Staphylococcus aureus]; 0.04 mM for all-trans-4,4'-diapo-zeta-carotene (pH 6.6, 30°C) [Staphylococcus aureus]
Temperature optimum: 6.5 °C [Staphylococcus aureus]
Cloning: expression in Escherichia coli [Staphylococcus aureus]
Names used: CrtQa [Anabaena sp.]

Yoshida, K.; Ueda, S.; Maeda, I. Carotenoid production in Bacillus subtilis achieved by metabolic engineering (2009), Biotechnol. Lett., 31, 1789-1793.
Organisms: Staphylococcus aureus
Protein: crtN (O07855)
Cloning: the carotenoid synthetic genes, crtM and crtN, derived from Staphylococcus aureus, are introduced into Bacillus subtilis, resulting in yellow pigmentation
Names used: CrtN

Wieland, B.; Feil, C.; Gloria-Maercker, E.; Thumm, G.; Lechner, M.; Bravo, J.M.; Poralla, K.; Gotz, F. Genetic and biochemical analyses of the biosynthesis of the yellow carotenoid 4,4'-diaponeurosporene of Staphylococcus aureus (1994), J. Bacteriol., 176, 7719-7726.
Organisms: Staphylococcus aureus
Protein: crtN (O07855)
Substrates and products: 15-cis-4,4'-diapophytoene + 3 FAD -> all-trans-4,4'-diaponeurosporene + 3 FADH2
Names used: CrtN

Raisig, A.; Sandmann, G. 4,4'-diapophytoene desaturase: catalytic properties of an enzyme from the C30 carotenoid pathway of Staphylococcus aureus (1999), J. Bacteriol., 181, 6184-6187.
Organisms: Staphylococcus aureus
Protein: crtN (O07855)
Natural substrates and products: 15-cis-4,4'-diapophytoene + 3 FAD -> all-trans-4,4'-diaponeurosporene + 3 FADH2 (the enzyme is involved in the C30 carotenoid pathway)
Substrates and products: 15-cis-4,4'-diapophytoene + 3 FAD -> all-trans-4,4'-diaponeurosporene + 3 FADH2; 15-cis-4,4'-diapophytoene + FAD -> all-trans-4,4'-diapophytofluene + FADH2; all-trans-4,4'-diapo-zeta-carotene + FAD -> all-trans-4,4'-diaponeurosporene + FADH2; all-trans-4,4'-diapophytofluene + FAD -> all-trans-4,4'-diapo-zeta-carotene + FADH2
KM: 0.01 mM for all-trans-4,4'-diapophytofluene (pH and temperature not specified in the publication); 0.049 mM for 15-cis-4,4'-diapophytoene (pH and temperature not specified in the publication); 0.245 mM for all-trans-4,4'-diapo-zeta-carotene (pH and temperature not specified in the publication)
Specific activity: 0.005 µmol/min/mg (pH and temperature not specified in the publication)
Function: physiological function (the enzyme is involved in the C30 carotenoid pathway)
Localisation: membrane (it can be assumed that diapophytoene desaturase forms a complex in the membrane that keeps the substrate carotenoids bound until all three double bonds are introduced in the desaturation process)
Subunits: monomer (1 * 52000, calculated from sequence)
Molecular weight: 52000 Da (1 * 52000, calculated from sequence)
Cloning: expression in Escherichia coli

Pelz, A.; Wieland, K.P.; Putzbach, K.; Hentschel, P.; Albert, K.; Götz, F. Structure and biosynthesis of staphyloxanthin from Staphylococcus aureus (2005), J. Biol. Chem., 280, 32493-32498.
Organisms: Staphylococcus aureus
Protein: crtN (O07855)
Function: physiological function (the enzyme is involved in the biosynthesis of the carotenoid staphyloxanthin)
Names used: CrtN; dehydrosqualene desaturase

Maeda, I. Genetic modification in Bacillus subtilis for production of C30 carotenoids (2012), Methods Mol. Biol., 892, 197-205.
Organisms: Staphylococcus aureus
Natural substrates and products: 15-cis-4,4'-diapophytoene + 4 FAD -> all-trans-4,4'-diapolycopene + 4 FADH2
Cofactors: FAD
Function: metabolism (dehydrosqualene synthase converts farnesyl diphosphate to dehydrosqualene, dehydrosqualene desaturase then converts dehydrosqualene to the yelllow carotenoid 4,4'-diaponeurosporene)
Cloning: coexpression with dehydroqualene desarurase with dehydrosqualene synthase and induction of endogenous genes crtP and crtQ encoding mixed function oxidase and glycosyltransferase for production of glycosylated C30 carotenoic acid, overview; gene crtN, functional expression in Bacillus subtilis, coexpression with dehydroqualene synthase and induction of endogenous genes crtP and crtQ
Names used: CrtN; dehydrosqualene desaturase

Wang, Y.; Chen, F.; Di, H.; Xu, Y.; Xiao, Q.; Wang, X.; Wei, H.; Lu, Y.; Zhang, L.; Zhu, J.; Sheng, C.; Lan, L.; Li, J. Discovery of potent benzofuran-derived diapophytoene desaturase (CrtN) inhibitors with enhanced oral bioavailability for the treatment of methicillin-resistant Staphylococcus aureus (MRSA) infections (2016), J. Med. Chem., 59, 3215-3230 .
Organisms: Staphylococcus aureus, Staphylococcus aureus Newman
Protein: crtN (O07855) [Staphylococcus aureus, Staphylococcus aureus Newman]
Inhibitors (-): (E)-N-(benzofuran-7-ylmethyl)-N-methyl-3-(4-(trifluoromethyl)-phenyl)prop-2-en-1-amine (inhibits the pigment production of S. aureus Newman and three MRSA strains, without any impact on the survival of four strains. Compound shows good oral bioavailability and safety profiles. IC50 value for growth of Staphylococcus aureus 3.9 nM) [Staphylococcus aureus]
IC50: 0.000339 mM for (E)-N-(benzofuran-7-ylmethyl)-N-methyl-3-(4-(trifluoromethyl)-phenyl)prop-2-en-1-amine (pH 7.5, 37°C) [Staphylococcus aureus]
Cloning: expression in Escherichia coli [Staphylococcus aureus]
Names used: CrtN [Staphylococcus aureus]

Chen, F.; Di, H.; Wang, Y.; Cao, Q.; Xu, B.; Zhang, X.; Yang, N.; Liu, G.; Yang, C.G.; Xu, Y.; Jiang, H.; Lian, F.; Zhang, N.; Li, J.; Lan, L. Small-molecule targeting of a diapophytoene desaturase inhibits S. aureus virulence (2016), Nat. Chem. Biol., 12, 174-179 .
Organisms: Staphylococcus aureus, Staphylococcus aureus Newman
Protein: crtN (O07855) [Staphylococcus aureus, Staphylococcus aureus Newman]
Inhibitors (-): naftifine (blocks biosynthesis of carotenoid pigment at nanomolar concentrations by competitive inhibition of diapophytoene desaturase CrtN. Naftifine attenuates the virulence of strain Newman and of a variety of clinical Staphylocuus aureus isolates, in mouse infection models) [Staphylococcus aureus]

Wei, H.; Mao, F.; Ni, S.; Chen, F.; Li, B.; Qiu, X.; Hu, L.; Wang, M.; Zheng, X.; Zhu, J.; Lan, L.; Li, J. Discovery of novel piperonyl derivatives as diapophytoene desaturase inhibitors for the treatment of methicillin-, vancomycin- and linezolid-resistant Staphylococcus aureus infections (2018), Eur. J. Med. Chem., 145, 235-251 .
Organisms: Staphylococcus aureus, Staphylococcus aureus Newman
Protein: crtN (O07855) [Staphylococcus aureus, Staphylococcus aureus Newman]
Natural substrates and products: 15-cis-4,4'-diapophytoene + 4 FAD -> all-trans-4,4'-diapolycopene + 4 FADH2 (overall reaction) [Staphylococcus aureus, Staphylococcus aureus Newman]
Cofactors: FAD [Staphylococcus aureus]
Inhibitors (-): (2E)-3-[2-fluoro-4-(trifluoromethyl)phenyl]-2-methylprop-2-en-1-ol [Staphylococcus aureus]; (2E)-N-[(2H-1,3-benzodioxol-5-yl)methyl]-N-methyl-3-(4-methylphenyl)prop-2-en-1-amine [Staphylococcus aureus]; (2E,4E)-5-(2-fluoro-4-(trifluoromethyl)phenyl)penta-2,4-dien-1-ol [Staphylococcus aureus]; (2E,4E)-N-(benzo[d][1,3]dioxol-5-ylmethyl)-5-(2-fluoro-4-(trifluoromethyl)phenyl)-N-methylpenta-2,4-dien-1-amine [Staphylococcus aureus]; (E)-3-([1,1'-biphenyl]-4-yl)-N-(benzo[d][1,3]dioxol-5-ylmethyl)-N-methylprop-2-en-1-amine [Staphylococcus aureus]; (E)-4-(3-((benzo[d][1,3]dioxol-5-ylmethyl)(methyl)amino)prop-1-en-1-yl)benzonitrile [Staphylococcus aureus]; (E)-methyl 4-(3-((benzo[d][1,3]dioxol-5-ylmethyl)(methyl)amino)prop-1-en-1-yl)benzoate [Staphylococcus aureus]; (E)-N-(benzo[d][1,3]dioxol-5-ylmethyl)-3-(2,4-dichlorophenyl)-N-methylprop-2-en-1-amine [Staphylococcus aureus]; (E)-N-(benzo[d][1,3]dioxol-5-ylmethyl)-3-(2-chlorophenyl)-N-methylprop-2-en-1-amine [Staphylococcus aureus]; (E)-N-(benzo[d][1,3]dioxol-5-ylmethyl)-3-(2-fluoro-4-(trifluoromethyl)phenyl)-N,2-dimethylprop-2-en-1-amine [Staphylococcus aureus]; (E)-N-(benzo[d][1,3]dioxol-5-ylmethyl)-3-(2-fluoro-4-(trifluoromethyl)phenyl)-N-isopropylprop-2-en-1-amine [Staphylococcus aureus]; (E)-N-(benzo[d][1,3]dioxol-5-ylmethyl)-3-(2-fluoro-4-(trifluoromethyl)phenyl)-N-methylprop-2-en-1-amine [Staphylococcus aureus]; (E)-N-(benzo[d][1,3]dioxol-5-ylmethyl)-3-(2-fluoro-4-(trifluoromethyl)phenyl)prop-2-en-1-amine [Staphylococcus aureus]; (E)-N-(benzo[d][1,3]dioxol-5-ylmethyl)-3-(2-fluoro-4-methoxyphenyl)-N-methylprop-2-en-1-amine [Staphylococcus aureus]; (E)-N-(benzo[d][1,3]dioxol-5-ylmethyl)-3-(2-fluorophenyl)-N-methylprop-2-en-1-amine [Staphylococcus aureus]; (E)-N-(benzo[d][1,3]dioxol-5-ylmethyl)-3-(2-methoxyphenyl)-N-methylprop-2-en-1-amine [Staphylococcus aureus]; (E)-N-(benzo[d][1,3]dioxol-5-ylmethyl)-3-(3-chlorophenyl)-N-methylprop-2-en-1-amine [Staphylococcus aureus]; (E)-N-(benzo[d][1,3]dioxol-5-ylmethyl)-3-(3-fluoro-4-(trifluoromethyl)phenyl)-N-methylprop-2-en-1-amine [Staphylococcus aureus]; (E)-N-(benzo[d][1,3]dioxol-5-ylmethyl)-3-(3-fluoro-4-methoxyphenyl)-N-methylprop-2-en-1-amine [Staphylococcus aureus]; (E)-N-(benzo[d][1,3]dioxol-5-ylmethyl)-3-(3-fluorophenyl)-N-methylprop-2-en-1-amine [Staphylococcus aureus]; (E)-N-(benzo[d][1,3]dioxol-5-ylmethyl)-3-(3-methoxyphenyl)-N-methylprop-2-en-1-amine [Staphylococcus aureus]; (E)-N-(benzo[d][1,3]dioxol-5-ylmethyl)-3-(4-(difluoromethyl)phenyl)-N-methylprop-2-en-1-amine [Staphylococcus aureus]; (E)-N-(benzo[d][1,3]dioxol-5-ylmethyl)-3-(4-(tert-butyl)phenyl)-N-methylprop-2-en-1-amine [Staphylococcus aureus]; (E)-N-(benzo[d][1,3]dioxol-5-ylmethyl)-3-(4-bromophenyl)-N-methylprop-2-en-1-amine [Staphylococcus aureus]; (E)-N-(benzo[d][1,3]dioxol-5-ylmethyl)-3-(4-chlorophenyl)-N-methylprop-2-en-1-amine [Staphylococcus aureus]; (E)-N-(benzo[d][1,3]dioxol-5-ylmethyl)-3-(4-ethoxyphenyl)-N-methylprop-2-en-1-amine [Staphylococcus aureus]; (E)-N-(benzo[d][1,3]dioxol-5-ylmethyl)-3-(4-fluorophenyl)-N-methylprop-2-en-1-amine [Staphylococcus aureus]; (E)-N-(benzo[d][1,3]dioxol-5-ylmethyl)-3-(4-methoxyphenyl)-N-methylprop-2-en-1-amine [Staphylococcus aureus]; (E)-N-(benzo[d][1,3]dioxol-5-ylmethyl)-3-(furan-2-yl)-N-methylprop-2-en-1-amine [Staphylococcus aureus]; (E)-N-(benzo[d][1,3]dioxol-5-ylmethyl)-3-cyclohexyl-N-methylprop-2-en-1-amine [Staphylococcus aureus]; (E)-N-(benzo[d][1,3]dioxol-5-ylmethyl)-3-cyclopentyl-N-methylprop-2-en-1-amine [Staphylococcus aureus]; (E)-N-(benzo[d][1,3]dioxol-5-ylmethyl)-N-ethyl-3-(2-fluoro-4-(trifluoromethyl)phenyl)prop-2-en-1-amine [Staphylococcus aureus]; (E)-N-(benzo[d][1,3]dioxol-5-ylmethyl)-N-methyl-3-(2-(trifluoromethyl)phenyl)prop-2-en-1-amine [Staphylococcus aureus]; (E)-N-(benzo[d][1,3]dioxol-5-ylmethyl)-N-methyl-3-(3-(trifluoromethyl)phenyl)prop-2-en-1-amine [Staphylococcus aureus]; (E)-N-(benzo[d][1,3]dioxol-5-ylmethyl)-N-methyl-3-(4-(trifluoromethyl)phenyl)prop-2-en-1-amine [Staphylococcus aureus]
Inhibitors (-): (E)-N-(benzo[d][1,3]dioxol-5-ylmethyl)-N-methyl-3-(4-nitrophenyl)prop-2-en-1-amine [Staphylococcus aureus]; (E)-N-(benzo[d][1,3]dioxol-5-ylmethyl)-N-methyl-3-(m-tolyl)prop-2-en-1-amine [Staphylococcus aureus]; (E)-N-(benzo[d][1,3]dioxol-5-ylmethyl)-N-methyl-3-(naphthalen-1-yl)prop-2-en-1-amine [Staphylococcus aureus]; (E)-N-(benzo[d][1,3]dioxol-5-ylmethyl)-N-methyl-3-(naphthalen-2-yl)prop-2-en-1-amine [Staphylococcus aureus]; (E)-N-(benzo[d][1,3]dioxol-5-ylmethyl)-N-methyl-3-(o-tolyl)prop-2-en-1-amine [Staphylococcus aureus]; (E)-N-(benzo[d][1,3]dioxol-5-ylmethyl)-N-methyl-3-(thiophen-2-yl)prop-2-en-1-amine [Staphylococcus aureus]; (E)-N-(benzo[d][1,3]dioxol-5-ylmethyl)-N-methyl-3-phenylprop-2-en-1-amine [Staphylococcus aureus]; (E)-N-(benzo[d][1,3]dioxol-5-ylmethyl)-N-methylbut-2-en-1-amine [Staphylococcus aureus]; 1-(benzo[d][1,3]dioxol-5-yl)-N-(((1R,2R)-2-(2-fluoro-4-(trifluoromethyl)phenyl)cyclopropyl)methyl)-N-methylmethanamine [Staphylococcus aureus]; 3-(2-fluoro-4-(trifluoromethyl)phenyl)prop-2-yn-1-ol [Staphylococcus aureus]; ethyl (2E,4E)-5-(2-fluoro-4-(trifluoromethyl)phenyl)penta-2,4-dienoate [Staphylococcus aureus]; ethyl (E)-3-(2-fluoro-4-(trifluoromethyl)phenyl)-2-methylacrylate [Staphylococcus aureus]; piperonyl derivatives as diapophytoene desaturase inhibitors for the treatment of methicillin-, vancomycin- and linezolid-resistant Staphylococcus aureus infections, cytotoxicity analysis using Hep-G2 and HEK-293T cells and BALB-C mice, in vitro pigment inhibitory activities, overview [Staphylococcus aureus]; N-(benzo[d][1,3]dioxol-5-ylmethyl)-3-(2-fluoro-4-(trifluoromethyl)phenyl)-N-methylprop-2-yn-1-amine (vivo effects of (2E,4E)-N-(benzo[d][1,3]dioxol-5-ylmethyl)-5-(2-fluoro-4-(trifluoromethyl)phenyl)-N-methylpenta-2,4-dien-1-amine on attenuating the virulence of Newman, Mu50 and NRS271) [Staphylococcus aureus]; N-(benzo[d][1,3]dioxol-5-ylmethyl)-3-(2-fluoro-4-(trifluoromethyl)phenyl)-N-methylpropan-1-amine [Staphylococcus aureus]
IC50: 0.0000018 mM for (E)-N-(benzo[d][1,3]dioxol-5-ylmethyl)-3-(2-fluoro-4-(trifluoromethyl)phenyl)-N-methylprop-2-en-1-amine (pH 7.5, 37°C, recombinant His-tagged enzyme) [Staphylococcus aureus]; 0.0000035 mM for (E)-N-(benzo[d][1,3]dioxol-5-ylmethyl)-N-methyl-3-(4-(trifluoromethyl)phenyl)prop-2-en-1-amine (pH 7.5, 37°C, recombinant His-tagged enzyme) [Staphylococcus aureus]; 0.0000038 mM for (E)-N-(benzo[d][1,3]dioxol-5-ylmethyl)-3-(2-fluoro-4-methoxyphenyl)-N-methylprop-2-en-1-amine (pH 7.5, 37°C, recombinant His-tagged enzyme) [Staphylococcus aureus]; 0.0000039 mM for (E)-3-([1,1'-biphenyl]-4-yl)-N-(benzo[d][1,3]dioxol-5-ylmethyl)-N-methylprop-2-en-1-amine (pH 7.5, 37°C, recombinant His-tagged enzyme) [Staphylococcus aureus]; 0.000004 mM for (E)-N-(benzo[d][1,3]dioxol-5-ylmethyl)-N-methyl-3-(naphthalen-2-yl)prop-2-en-1-amine (pH 7.5, 37°C, recombinant His-tagged enzyme) [Staphylococcus aureus]; 0.0000041 mM for (E)-N-(benzo[d][1,3]dioxol-5-ylmethyl)-3-(4-(difluoromethyl)phenyl)-N-methylprop-2-en-1-amine (pH 7.5, 37°C, recombinant His-tagged enzyme) [Staphylococcus aureus]; 0.0000042 mM for (E)-N-(benzo[d][1,3]dioxol-5-ylmethyl)-3-(4-chlorophenyl)-N-methylprop-2-en-1-amine (pH 7.5, 37°C, recombinant His-tagged enzyme) [Staphylococcus aureus]; 0.0000042 mM for (E)-N-(benzo[d][1,3]dioxol-5-ylmethyl)-3-(4-ethoxyphenyl)-N-methylprop-2-en-1-amine (pH 7.5, 37°C, recombinant His-tagged enzyme) [Staphylococcus aureus]; 0.0000046 mM for (E)-N-(benzo[d][1,3]dioxol-5-ylmethyl)-3-(4-bromophenyl)-N-methylprop-2-en-1-amine (pH 7.5, 37°C, recombinant His-tagged enzyme) [Staphylococcus aureus]; 0.0000052 mM for (E)-N-(benzo[d][1,3]dioxol-5-ylmethyl)-3-(4-(tert-butyl)phenyl)-N-methylprop-2-en-1-amine (pH 7.5, 37°C, recombinant His-tagged enzyme) [Staphylococcus aureus]; 0.0000079 mM for (E)-methyl 4-(3-((benzo[d][1,3]dioxol-5-ylmethyl)(methyl)amino)prop-1-en-1-yl)benzoate (pH 7.5, 37°C, recombinant His-tagged enzyme) [Staphylococcus aureus]; 0.0000091 mM for (E)-N-(benzo[d][1,3]dioxol-5-ylmethyl)-3-(4-methoxyphenyl)-N-methylprop-2-en-1-amine (pH 7.5, 37°C, recombinant His-tagged enzyme) [Staphylococcus aureus]; 0.0000125 mM for (E)-4-(3-((benzo[d][1,3]dioxol-5-ylmethyl)(methyl)amino)prop-1-en-1-yl)benzonitrile (pH 7.5, 37°C, recombinant His-tagged enzyme) [Staphylococcus aureus]; 0.0000157 mM for (2E)-N-[(2H-1,3-benzodioxol-5-yl)methyl]-N-methyl-3-(4-methylphenyl)prop-2-en-1-amine (pH 7.5, 37°C, recombinant His-tagged enzyme) [Staphylococcus aureus]; 0.0000176 mM for (E)-N-(benzo[d][1,3]dioxol-5-ylmethyl)-3-(2,4-dichlorophenyl)-N-methylprop-2-en-1-amine (pH 7.5, 37°C, recombinant His-tagged enzyme) [Staphylococcus aureus]; 0.0000288 mM for (E)-N-(benzo[d][1,3]dioxol-5-ylmethyl)-N-methyl-3-(2-(trifluoromethyl)phenyl)prop-2-en-1-amine (pH 7.5, 37°C, recombinant His-tagged enzyme) [Staphylococcus aureus]; 0.000057 mM for (E)-N-(benzo[d][1,3]dioxol-5-ylmethyl)-3-(3-fluoro-4-(trifluoromethyl)phenyl)-N-methylprop-2-en-1-amine (pH 7.5, 37°C, recombinant His-tagged enzyme) [Staphylococcus aureus]; 0.0000584 mM for (E)-N-(benzo[d][1,3]dioxol-5-ylmethyl)-3-(4-fluorophenyl)-N-methylprop-2-en-1-amine (pH 7.5, 37°C, recombinant His-tagged enzyme) [Staphylococcus aureus]; 0.0000826 mM for (E)-N-(benzo[d][1,3]dioxol-5-ylmethyl)-N-methyl-3-(4-nitrophenyl)prop-2-en-1-amine (pH 7.5, 37°C, recombinant His-tagged enzyme) [Staphylococcus aureus]; 0.000112 mM for (E)-N-(benzo[d][1,3]dioxol-5-ylmethyl)-3-(3-fluoro-4-methoxyphenyl)-N-methylprop-2-en-1-amine (pH 7.5, 37°C, recombinant His-tagged enzyme) [Staphylococcus aureus]; 0.000121 mM for (E)-N-(benzo[d][1,3]dioxol-5-ylmethyl)-3-(2-fluorophenyl)-N-methylprop-2-en-1-amine (pH 7.5, 37°C, recombinant His-tagged enzyme) [Staphylococcus aureus]; 0.000372 mM for (E)-N-(benzo[d][1,3]dioxol-5-ylmethyl)-N-methyl-3-(m-tolyl)prop-2-en-1-amine (pH 7.5, 37°C, recombinant His-tagged enzyme) [Staphylococcus aureus]; 0.000412 mM for (E)-N-(benzo[d][1,3]dioxol-5-ylmethyl)-3-(3-fluorophenyl)-N-methylprop-2-en-1-amine (pH 7.5, 37°C, recombinant His-tagged enzyme) [Staphylococcus aureus]
IC50: 0.000523 mM for (E)-N-(benzo[d][1,3]dioxol-5-ylmethyl)-N-methyl-3-(3-(trifluoromethyl)phenyl)prop-2-en-1-amine (pH 7.5, 37°C, recombinant His-tagged enzyme) [Staphylococcus aureus]; 0.000576 mM for (E)-N-(benzo[d][1,3]dioxol-5-ylmethyl)-3-(3-chlorophenyl)-N-methylprop-2-en-1-amine (pH 7.5, 37°C, recombinant His-tagged enzyme) [Staphylococcus aureus]; 0.001 mM for (E)-N-(benzo[d][1,3]dioxol-5-ylmethyl)-3-(2-chlorophenyl)-N-methylprop-2-en-1-amine (above, pH 7.5, 37°C, recombinant His-tagged enzyme) [Staphylococcus aureus]; 0.001 mM for (E)-N-(benzo[d][1,3]dioxol-5-ylmethyl)-3-(2-methoxyphenyl)-N-methylprop-2-en-1-amine (above, pH 7.5, 37°C, recombinant His-tagged enzyme) [Staphylococcus aureus]; 0.001 mM for (E)-N-(benzo[d][1,3]dioxol-5-ylmethyl)-3-(3-methoxyphenyl)-N-methylprop-2-en-1-amine (above, pH 7.5, 37°C, recombinant His-tagged enzyme) [Staphylococcus aureus]; 0.001 mM for (E)-N-(benzo[d][1,3]dioxol-5-ylmethyl)-3-(furan-2-yl)-N-methylprop-2-en-1-amine (above, pH 7.5, 37°C, recombinant His-tagged enzyme) [Staphylococcus aureus]; 0.001 mM for (E)-N-(benzo[d][1,3]dioxol-5-ylmethyl)-3-cyclohexyl-N-methylprop-2-en-1-amine (above, pH 7.5, 37°C, recombinant His-tagged enzyme) [Staphylococcus aureus]; 0.001 mM for (E)-N-(benzo[d][1,3]dioxol-5-ylmethyl)-3-cyclopentyl-N-methylprop-2-en-1-amine (above, pH 7.5, 37°C, recombinant His-tagged enzyme) [Staphylococcus aureus]; 0.001 mM for (E)-N-(benzo[d][1,3]dioxol-5-ylmethyl)-N-methyl-3-(naphthalen-1-yl)prop-2-en-1-amine (above, pH 7.5, 37°C, recombinant His-tagged enzyme) [Staphylococcus aureus]; 0.001 mM for (E)-N-(benzo[d][1,3]dioxol-5-ylmethyl)-N-methyl-3-(o-tolyl)prop-2-en-1-amine (above, pH 7.5, 37°C, recombinant His-tagged enzyme) [Staphylococcus aureus]; 0.001 mM for (E)-N-(benzo[d][1,3]dioxol-5-ylmethyl)-N-methyl-3-(thiophen-2-yl)prop-2-en-1-amine (above, pH 7.5, 37°C, recombinant His-tagged enzyme) [Staphylococcus aureus]; 0.001 mM for (E)-N-(benzo[d][1,3]dioxol-5-ylmethyl)-N-methyl-3-phenylprop-2-en-1-amine (above, pH 7.5, 37°C, recombinant His-tagged enzyme) [Staphylococcus aureus]; 0.001 mM for (E)-N-(benzo[d][1,3]dioxol-5-ylmethyl)-N-methylbut-2-en-1-amine (above, pH 7.5, 37°C, recombinant His-tagged enzyme) [Staphylococcus aureus]
pH optimum: 7.5 (assay at, recombinant enzyme) [Staphylococcus aureus]
Temperature optimum: 37 °C (assay at, recombinant enzyme) [Staphylococcus aureus]
Cloning: recombinant expression of His-tagged enzyme [Staphylococcus aureus]
Names used: CrtN [Staphylococcus aureus]; diapophytoene desaturase [Staphylococcus aureus]

Li, B.; Ni, S.; Mao, F.; Chen, F.; Liu, Y.; Wei, H.; Chen, W.; Zhu, J.; Lan, L.; Li, J. Novel terminal biphenyl-based diapophytoene desaturases (CrtN) inhibitors as anti-MRSA/VISR/LRSA agents with reduced hERG activity (2018), J. Med. Chem., 61, 224-250 .
Organisms: Staphylococcus aureus, Staphylococcus aureus Newman
Protein: crtN (O07855) [Staphylococcus aureus, Staphylococcus aureus Newman]
Natural substrates and products: 15-cis-4,4'-diapophytoene + 4 FAD -> all-trans-4,4'-diapolycopene + 4 FADH2 (overall reaction) [Staphylococcus aureus, Staphylococcus aureus Newman]
Cofactors: FAD [Staphylococcus aureus]
Inhibitors (-): (2E)-N-ethyl-N-[(1H-indol-7-yl)methyl]-3-[4-(trifluoromethyl)phenyl]prop-2-en-1-amine [Staphylococcus aureus]; (2E)-N-[(1H-indol-7-yl)methyl]-3-(3-methoxyphenyl)-N-methylprop-2-en-1-amine [Staphylococcus aureus]; (2E)-N-[(1H-indol-7-yl)methyl]-3-[4-(trifluoromethyl)phenyl]prop-2-en-1-amine [Staphylococcus aureus]; (2E)-N-[(1H-indol-7-yl)methyl]-N-(propan-2-yl)-3-[4-(trifluoromethyl)phenyl]prop-2-en-1-amine [Staphylococcus aureus]; (2E,4E)-5-([1,1'-biphenyl]-4-yl)-N-(benzofuran-3-ylmethyl)-N-methylpenta-2,4-dien-1-amine [Staphylococcus aureus]; (2E,4E)-N-((1H-indol-7-yl)methyl)-5-([1,1'-biphenyl]-4-yl)-N-methylpenta-2,4-dien-1-amine [Staphylococcus aureus]; (E)-3-([1,1'-biphenyl]-4-yl)-N-(benzofuran-3-ylmethyl)-N,2-dimethylprop-2-en-1-amine [Staphylococcus aureus]; (E)-3-([1,1'-biphenyl]-4-yl)-N-(benzofuran-3-ylmethyl)-N-methylprop-2-en-1-amine [Staphylococcus aureus]; (E)-4-(3-(((1H-indol-7-yl)methyl)(methyl)amino)prop-1-en-1-yl)benzonitrile [Staphylococcus aureus]; (E)-4-(3-((benzofuran-3-ylmethyl)(methyl)amino)prop-1-en-1-yl)benzonitrile [Staphylococcus aureus]; (E)-4-([1,1'-biphenyl]-4-yl)-N-(benzofuran-3-ylmethyl)-N-methylbut-3-en-1-amine [Staphylococcus aureus]; (E)-N-((1H-indol-2-yl)methyl)-N-methyl-3-(4-(trifluoromethyl)phenyl)prop-2-en-1-amine [Staphylococcus aureus]; (E)-N-((1H-indol-3-yl)methyl)-N-methyl-3-(4-(trifluoromethyl)phenyl)prop-2-en-1-amine [Staphylococcus aureus]; (E)-N-((1H-indol-4-yl)methyl)-N-methyl-3-(4-(trifluoromethyl)phenyl)prop-2-en-1-amine [Staphylococcus aureus]; (E)-N-((1H-indol-5-yl)methyl)-N-methyl-3-(4-(trifluoromethyl)phenyl)prop-2-en-1-amine [Staphylococcus aureus]; (E)-N-((1H-indol-6-yl)methyl)-N-methyl-3-(4-(trifluoromethyl)phenyl)prop-2-en-1-amine [Staphylococcus aureus]; (E)-N-((1H-indol-7-yl)methyl)-3-(2,4-dichlorophenyl)-N-methylprop-2-en-1-amine [Staphylococcus aureus]; (E)-N-((1H-indol-7-yl)methyl)-3-(2-chlorophenyl)-N-methylprop-2-en-1-amine [Staphylococcus aureus]; (E)-N-((1H-indol-7-yl)methyl)-3-(2-fluoro-4-(trifluoromethyl)-phenyl)-N-methylprop-2-en-1-amine [Staphylococcus aureus]; (E)-N-((1H-indol-7-yl)methyl)-3-(2-fluoro-4-methoxyphenyl)-N-methylprop-2-en-1-amine [Staphylococcus aureus]; (E)-N-((1H-indol-7-yl)methyl)-3-(2-fluorophenyl)-N-methylprop-2-en-1-amine [Staphylococcus aureus]; (E)-N-((1H-indol-7-yl)methyl)-3-(2-methoxyphenyl)-N-methylprop-2-en-1-amine [Staphylococcus aureus]; (E)-N-((1H-indol-7-yl)methyl)-3-(3-chlorophenyl)-N-methylprop-2-en-1-amine [Staphylococcus aureus]; (E)-N-((1H-indol-7-yl)methyl)-3-(3-fluoro-4-(trifluoromethyl)-phenyl)-N-methylprop-2-en-1-amine [Staphylococcus aureus]; (E)-N-((1H-indol-7-yl)methyl)-3-(3-fluoro-4-methoxyphenyl)-N-methylprop-2-en-1-amine [Staphylococcus aureus]; (E)-N-((1H-indol-7-yl)methyl)-3-(3-fluorophenyl)-N-methylprop-2-en-1-amine [Staphylococcus aureus]; (E)-N-((1H-indol-7-yl)methyl)-3-(4-(difluoromethyl)phenyl)-N-methylprop-2-en-1-amine [Staphylococcus aureus]; (E)-N-((1H-indol-7-yl)methyl)-3-(4-(tert-butyl)phenyl)-N-methylprop-2-en-1-amine [Staphylococcus aureus]; (E)-N-((1H-indol-7-yl)methyl)-3-(4-bromophenyl)-N-methylprop-2-en-1-amine [Staphylococcus aureus]; (E)-N-((1H-indol-7-yl)methyl)-3-(4-chlorophenyl)-N-methylprop-2-en-1-amine [Staphylococcus aureus]; (E)-N-((1H-indol-7-yl)methyl)-3-(4-ethoxyphenyl)-N-methylprop-2-en-1-amine [Staphylococcus aureus]; (E)-N-((1H-indol-7-yl)methyl)-3-(4-fluorophenyl)-N-methylprop-2-en-1-amine [Staphylococcus aureus]; (E)-N-((1H-indol-7-yl)methyl)-3-(4-methoxyphenyl)-N-methylprop-2-en-1-amine [Staphylococcus aureus]; (E)-N-((1H-indol-7-yl)methyl)-3-(furan-2-yl)-N-methylprop-2-en-1-amine [Staphylococcus aureus]; (E)-N-((1H-indol-7-yl)methyl)-3-([1,1'-biphenyl]-4-yl)-N,2-dimethylprop-2-en-1-amine [Staphylococcus aureus]; (E)-N-((1H-indol-7-yl)methyl)-3-([1,1'-biphenyl]-4-yl)-N-methylprop-2-en-1-amine [Staphylococcus aureus]; (E)-N-((1H-indol-7-yl)methyl)-3-cyclohexyl-N-methylprop-2-en-1-amine [Staphylococcus aureus]; (E)-N-((1H-indol-7-yl)methyl)-3-cyclopentyl-N-methylprop-2-en-1-amine [Staphylococcus aureus]
Inhibitors (-): (E)-N-((1H-indol-7-yl)methyl)-4-([1,1'-biphenyl]-4-yl)-N-methylbut-3-en-1-amine [Staphylococcus aureus]; (E)-N-((1H-indol-7-yl)methyl)-N-methyl-3-(2-(trifluoromethyl)phenyl)prop-2-en-1-amine [Staphylococcus aureus]; (E)-N-((1H-indol-7-yl)methyl)-N-methyl-3-(2-nitrophenyl)-prop-2-en-1-amine [Staphylococcus aureus]; (E)-N-((1H-indol-7-yl)methyl)-N-methyl-3-(3-(trifluoromethyl)phenyl)prop-2-en-1-amine [Staphylococcus aureus]; (E)-N-((1H-indol-7-yl)methyl)-N-methyl-3-(3-nitrophenyl)-prop-2-en-1-amine [Staphylococcus aureus]; (E)-N-((1H-indol-7-yl)methyl)-N-methyl-3-(4-(trifluoromethyl)phenyl)prop-2-en-1-amine [Staphylococcus aureus]; (E)-N-((1H-indol-7-yl)methyl)-N-methyl-3-(4-nitrophenyl)-prop-2-en-1-amine [Staphylococcus aureus]; (E)-N-((1H-indol-7-yl)methyl)-N-methyl-3-(m-tolyl)prop-2-en-1-amine [Staphylococcus aureus]; (E)-N-((1H-indol-7-yl)methyl)-N-methyl-3-(naphthalen-1-yl)-prop-2-en-1-amine [Staphylococcus aureus]; (E)-N-((1H-indol-7-yl)methyl)-N-methyl-3-(naphthalen-2-yl)-prop-2-en-1-amine [Staphylococcus aureus]; (E)-N-((1H-indol-7-yl)methyl)-N-methyl-3-(o-tolyl)prop-2-en-1-amine [Staphylococcus aureus]; (E)-N-((1H-indol-7-yl)methyl)-N-methyl-3-(p-tolyl)prop-2-en-1-amine [Staphylococcus aureus]; (E)-N-((1H-indol-7-yl)methyl)-N-methyl-3-(thiophen-2-yl)-prop-2-en-1-amine [Staphylococcus aureus]; (E)-N-((1H-indol-7-yl)methyl)-N-methyl-3-phenylprop-2-en-1-amine [Staphylococcus aureus]; (E)-N-((1H-indol-7-yl)methyl)-N-methylbut-2-en-1-amine [Staphylococcus aureus]; (E)-N-((3a,7a-dihydrobenzofuran-3-yl)methyl)-3-(4-(trifluoromethyl)phenyl)prop-2-en-1-amine [Staphylococcus aureus]; (E)-N-((3a,7a-dihydrobenzofuran-3-yl)methyl)-N-ethyl-3-(4-(trifluoromethyl)phenyl)prop-2-en-1-amine [Staphylococcus aureus]; (E)-N-((3a,7a-dihydrobenzofuran-3-yl)methyl)-N-isopropyl-3-(4-(trifluoromethyl)phenyl)prop-2-en-1-amine [Staphylococcus aureus]; (E)-N-(benzofuran-2-ylmethyl)-N-methyl-3-(4-(trifluoromethyl)phenyl)prop-2-en-1-amine [Staphylococcus aureus]; (E)-N-(benzofuran-3-ylmethyl)-3-(2,4-dichlorophenyl)-Nmethylprop-2-en-1-amine [Staphylococcus aureus]; (E)-N-(benzofuran-3-ylmethyl)-3-(2-chlorophenyl)-N-methylprop-2-en-1-amine [Staphylococcus aureus]; (E)-N-(benzofuran-3-ylmethyl)-3-(2-fluoro-4-(trifluoromethyl)phenyl)-N-methylprop-2-en-1-amine [Staphylococcus aureus]; (E)-N-(benzofuran-3-ylmethyl)-3-(2-fluoro-4-methoxyphenyl)-N-methylprop-2-en-1-amine [Staphylococcus aureus]; (E)-N-(benzofuran-3-ylmethyl)-3-(2-fluorophenyl)-N-methylprop-2-en-1-amine [Staphylococcus aureus]; (E)-N-(benzofuran-3-ylmethyl)-3-(2-methoxyphenyl)-N-methylprop-2-en-1-amine [Staphylococcus aureus]; (E)-N-(benzofuran-3-ylmethyl)-3-(3-chlorophenyl)-N-methylprop-2-en-1-amine [Staphylococcus aureus]; (E)-N-(benzofuran-3-ylmethyl)-3-(3-fluoro-4-(trifluoromethyl)phenyl)-N-methylprop-2-en-1-amine [Staphylococcus aureus]; (E)-N-(benzofuran-3-ylmethyl)-3-(3-fluoro-4-methoxyphenyl)-N-methylprop-2-en-1-amine [Staphylococcus aureus]; (E)-N-(benzofuran-3-ylmethyl)-3-(3-fluorophenyl)-N-methylprop-2-en-1-amine [Staphylococcus aureus]; (E)-N-(benzofuran-3-ylmethyl)-3-(3-methoxyphenyl)-N-methylprop-2-en-1-amine [Staphylococcus aureus]; (E)-N-(benzofuran-3-ylmethyl)-3-(4-(difluoromethyl)phenyl)-N-methylprop-2-en-1-amine [Staphylococcus aureus]; (E)-N-(benzofuran-3-ylmethyl)-3-(4-(tert-butyl)phenyl)-N-methylprop-2-en-1-amine [Staphylococcus aureus]; (E)-N-(benzofuran-3-ylmethyl)-3-(4-bromophenyl)-N-methylprop-2-en-1-amine [Staphylococcus aureus]; (E)-N-(benzofuran-3-ylmethyl)-3-(4-chlorophenyl)-N-methylprop-2-en-1-amine [Staphylococcus aureus]; (E)-N-(benzofuran-3-ylmethyl)-3-(4-ethoxyphenyl)-N-methylprop-2-en-1-amine [Staphylococcus aureus]; (E)-N-(benzofuran-3-ylmethyl)-3-(4-fluorophenyl)-N-methylprop-2-en-1-amine [Staphylococcus aureus]; (E)-N-(benzofuran-3-ylmethyl)-3-(furan-2-yl)-N-methylprop-2-en-1-amine [Staphylococcus aureus]; (E)-N-(benzofuran-3-ylmethyl)-3-cyclohexyl-N-methylprop-2-en-1-amine [Staphylococcus aureus]; (E)-N-(benzofuran-3-ylmethyl)-3-cyclohexyl-N-methyprop-2-en-1-amine [Staphylococcus aureus]
Inhibitors (-): (E)-N-(benzofuran-3-ylmethyl)-3-cyclopentyl-N-methylprop-2-en-1-amine [Staphylococcus aureus]; (E)-N-(benzofuran-3-ylmethyl)-3-cyclopentyl-N-methyprop-2-en-1-amine [Staphylococcus aureus]; (E)-N-(benzofuran-3-ylmethyl)-N-methyl-2-en-1-amine [Staphylococcus aureus]; (E)-N-(benzofuran-3-ylmethyl)-N-methyl-3-(2-(trifluoromethyl)phenyl)prop-2-en-1-amine [Staphylococcus aureus]; (E)-N-(benzofuran-3-ylmethyl)-N-methyl-3-(2-nitrophenyl)-prop-2-en-1-amine [Staphylococcus aureus]; (E)-N-(benzofuran-3-ylmethyl)-N-methyl-3-(3-(trifluoromethyl)phenyl)prop-2-en-1-amine [Staphylococcus aureus]; (E)-N-(benzofuran-3-ylmethyl)-N-methyl-3-(3-nitrophenyl)-prop-2-en-1-amine [Staphylococcus aureus]; (E)-N-(benzofuran-3-ylmethyl)-N-methyl-3-(4-(trifluoromethyl)phenyl)prop-2-en-1-amine [Staphylococcus aureus]; (E)-N-(benzofuran-3-ylmethyl)-N-methyl-3-(4-nitrophenyl)-prop-2-en-1-amine [Staphylococcus aureus]; (E)-N-(benzofuran-3-ylmethyl)-N-methyl-3-(m-tolyl)prop-2-en-1-amine [Staphylococcus aureus]; (E)-N-(benzofuran-3-ylmethyl)-N-methyl-3-(naphthalen-1-yl)prop-2-en-1-amine [Staphylococcus aureus]; (E)-N-(benzofuran-3-ylmethyl)-N-methyl-3-(naphthalen-2-yl)prop-2-en-1-amine [Staphylococcus aureus]; (E)-N-(benzofuran-3-ylmethyl)-N-methyl-3-(o-tolyl)prop-2-en-1-amine [Staphylococcus aureus]; (E)-N-(benzofuran-3-ylmethyl)-N-methyl-3-(p-tolyl)prop-2-en-1-amine [Staphylococcus aureus]; (E)-N-(benzofuran-3-ylmethyl)-N-methyl-3-(thiophen-2-yl)-prop-2-en-1-amine [Staphylococcus aureus]; (E)-N-(benzofuran-3-ylmethyl)-N-methyl-3-phenylprop-2-en-1-amine [Staphylococcus aureus]; (E)-N-(benzo[b]thiophen-2-ylmethyl)-N-methyl-3-(4-(trifluoromethyl)phenyl)prop-2-en-1-amine [Staphylococcus aureus]; (E)-N-(benzo[b]thiophen-3-ylmethyl)-N-methyl-3-(4-(trifluoromethyl)phenyl)prop-2-en-1-amine [Staphylococcus aureus]; 3-([1,1'-biphenyl]-4-yl)-N-(benzofuran-3-ylmethyl)-N-methylprop-2-yn-1-amine [Staphylococcus aureus]; 3-([1,1'-biphenyl]-4-yl)-N-(benzofuran-3-ylmethyl)-N-methylpropan-1-amine [Staphylococcus aureus]; linezolid [Staphylococcus aureus]; methyl (E)-4-(3-(((1H-indol-7-yl)methyl)(methyl)amino)prop-1-en-1-yl)benzoate [Staphylococcus aureus]; methyl (E)-4-(3-((benzofuran-3-ylmethyl)(methyl)amino)-prop-1-en-1-yl)benzoate [Staphylococcus aureus]; methyl(E)-4-(3-((benzofuran-3-ylmethyl)(methyl)amino)-prop-1-en-1-yl)benzoate [Staphylococcus aureus]; synthesis of a series of CrtN inhibitors with other scaffolds, method overview. The compounds show excellent activity against different MRSA in in vitro and in vivo at a lower dosage but also overcome the disadvantages of hERG inhibition. Linezolid and vancomycin, the last-resort antimicrobial agents, are introduced as positive control drugs into a murine model of Staphylococcus aureus abscess formation to evaluate the effectiveness of the analogues. Diapophytoene desaturase inhibitors for the treatment of methicillin-, vancomycin- and linezolid-resistant Staphylococcus aureus infections, cytotoxicity analysis using Hep-G2 and HEK-293T cells and BALB-C mice, in vitro pigment inhibitory activities, in vivo cytotoxicity IC50 values and pigment inhibition activity IC50 values, overview [Staphylococcus aureus]; N-((1H-indol-7-yl)methyl)-3-([1,1'-biphenyl]-4-yl)-N-methylprop-2-yn-1-amine [Staphylococcus aureus]; N-((1H-indol-7-yl)methyl)-3-([1,1'-biphenyl]-4-yl)-N-methylpropan-1-amine [Staphylococcus aureus]; Vancomycin [Staphylococcus aureus]